Surround inhibition of mammalian AII amacrine cells is generated in the proximal retina
Surround inhibition of mammalian AII amacrine cells is generated in the proximal retina. Stewart A Bloomfield, et al. J Physiol. 2000 Mar 15;523(Pt 3):771-783. PMC2269821, F10

Illumination of the centre receptive field of an AII cell produces an on-centre responses via the rod → rod bipolar cell → AII amacrine cell pathway (large circle). Illumination of the surround receptive field produces an off-surround response by the pathway rod → rod bipolar cell → S1 amacrine cell (small circle) which carries the signal centrally and feeds back via a GABAergic inhibitory (sign inverting) synapse to central rod bipolar cell axon terminals (large circle). Activation of this ‘surround-generating’ circuit shunts the signal in the rod bipolar cell axon terminal thereby reducing the glutamate release onto AII cells and producing the hyperpolarizing off-response. An alternative, but less likely, pathway for surround inhibition may be from unidentified amacrine cells (?) which provide direct inhibitory inputs onto AII amacrine cell dendrites. Asterisks, gap junctions; filled arrowheads, sign-conserving synapse; open arrowheads, sign-inverting synapse; AII, AII amacrine cell; RB, rod bipolar cell; S1, S1 amacrine cell; ON, on-centre.
